MNXR158781: Steryl-Ester Acylhydrolase

Reaction: nonadecanoate + H(+) + cholesterol = cholesteryl nonadecanoate + H2O
Mass and charge balanced.
Compounds:
- nonadecanoate (MNXM1106852; chebi:78796), C19H37O2, charge -1, SMILES CCCCCCCCCCCCCCCCCCC(=O)[O-]
- H(+) (MNXM1; mnx:PROTON), H, charge 1, SMILES [H+]
- cholesterol (MNXM726122; chebi:16113), C27H46O, charge 0, SMILES CC(C)CCC[C@@H](C)[C@H]1CC[C@H]2[C@@H]3CC=C4C[C@@H](O)CC[C@]4(C)[C@H]3CC[C@]12C
- cholesteryl nonadecanoate (MNXM33837; chebi:133745), C46H82O2, charge 0, SMILES CCCCCCCCCCCCCCCCCCC(=O)O[C@H]1CC[C@@]2(C)C(=CC[C@H]3[C@@H]4CC[C@H]([C@H](C)CCCC(C)C)[C@@]4(C)CC[C@@H]32)C1
- H2O (WATER; mnx:WATER), H2O, charge 0, SMILES [H]O[H]

The same reaction in each source database:
- BiGG HMR_3704 (Steryl-Ester Acylhydrolase): H+ + Chsterol c + Nonadecanoic Acid = H2O H2O + Cholest-5-En-3Beta-Yl Nonadecanoate
- VMH HMR_3558: Water + Cholest-5-En-3Beta-Yl Nonadecanoate => h + cholesterol + Nonadecanoic acid
- VMH HMR_3704: Water + Cholest-5-En-3Beta-Yl Nonadecanoate => h + cholesterol + Nonadecanoic acid
